An enzyme

Reaction
- 2 reduced [2Fe-2S] ferredoxin + NAD(P)+ + H+ = 2 oxidized [2Fe-2S] ferredoxin + NAD(P)H

Reactions in KEGG
- 2 Reduced [2Fe-2S] ferredoxin + NAD+ + H+ <=> 2 Oxidized [2Fe-2S] ferredoxin + NADH (R05875)
- 2 Reduced [2Fe-2S] ferredoxin + NADP+ + H+ <=> 2 Oxidized [2Fe-2S] ferredoxin + NADPH (R12422)

Substrates
- reduced [2Fe-2S] ferredoxin; NAD+; NADP+; H+

Products
- oxidized [2Fe-2S] ferredoxin; NADH; NADPH

This enzyme is ferredoxin---NAD(P)+ reductase (naphthalene dioxygenase ferredoxin-specific).
EC 1.18.1.7
Class: Oxidoreductases > Acting on iron-sulfur proteins as donors > With NAD+ or NADP+ as acceptor
Systematic name: ferredoxin:NAD(P)+ oxidoreductase
Also called: NADH-ferredoxin(NAP) reductase

Comment
- The enzyme from the aerobic bacterium Ralstonia sp. U2 donates electrons to both EC 1.14.12.12, naphthalene 1,2-dioxygenase and EC 1.14.13.172, salicylate 5-hydroxylase [1]. The enzyme from Pseudomonas NCIB 9816 is specific for the ferredoxin associated with naphthalene dioxygenase; it contains FAD and a [2Fe-2S] cluster.

Orthologs
- naphthalene 1,2-dioxygenase ferredoxin reductase component (nahAa, nagAa, K14581)

History
- EC 1.18.1.7 created 2013

References
- Zhou NY et al. Salicylate 5-hydroxylase from Ralstonia sp. strain U2: a monooxygenase with close relationships to and shared electron transport proteins with naphthalene dioxygenase. J Bacteriol 184:1547-55 (2002) PMID:11872705
- Haigler BE and Gibson DT. Purification and properties of NADH-ferredoxinNAP reductase, a component of naphthalene dioxygenase from Pseudomonas sp. strain NCIB 9816. J Bacteriol 172:457-64 (1990) PMID:2294092
